Regulon: L21_leader regulon
Species: Staphylococcus haemolyticus JCSC1435
Database: RegPrecise 3
Biological process: Ribosome biogenesis
Regulator family: RF00559
Regulog: L21_leader - Staphylococcaceae
Regulator type: RNA regulatory element
Size: 3 genes in 1 operons
Method: comparative genomics reconstruction; positions are relative to the first gene's start codon

Regulated operons:
Operon rplU-ysxB-rpmA
  Element: GCTACATACAACCGC... at -90 (score 55.2)
  rplU (SH1273): LSU ribosomal protein L21p
  ysxB (SH1274): FIG139598: Potential ribosomal protein
  rpmA (SH1275): LSU ribosomal protein L27p
